EC 4.6.1.1: adenylate cyclase (BRENDA) (part 15 of 25)
Reaction: ATP = 3',5'-cyclic AMP + diphosphate

Localisation:
- close apposition between the enzyme and CCE channels; Mus musculus, Rattus norvegicus [Martin 2009]
- in AtT20 cells AC9 mainly in irregular discrete punctae which are distinct from lysosomes, early endosomes or tubulovesicular endosomes, AC9 present in the cis-Golgi network; Mus musculus [Antoni 2006]
- in SH-SY5Y cells AC9 mainly in irregular discrete punctae which are distinct from lysosomes, early endosomes or tubulovesicular endosomes; Homo sapiens [Antoni 2006]
- no enzyme on membranes of other organelles; Bryum argenteum [Lomovatskaya 2008]
- the enzyme occurs in almost all organelles of potato cells; Solanum tuberosum [Lomovatskaya 2008]
- the soluble isozyme is bound to various compartments and structures in animals, e.g. mitochondria, centrioles, mitotic spindle, middle plate, and nucleus; Rattus norvegicus [Lomovatskaya 2008]
- cell wall; Amylomyces rouxii, Mycobacterium tuberculosis [Cantore 1982, Shenoy 2006]
- cell wall (soluble isozyme); Solanum tuberosum [Lomovatskaya 2008]
- chloroplast (soluble isozyme); Solanum tuberosum [Lomovatskaya 2008]
- chloroplast intermembrane space; Nicotiana tabacum [Lomovatskaya 2008]
- chloroplast membrane; Bryum argenteum [Lomovatskaya 2008]
- chloroplast stroma; Nicotiana tabacum [Lomovatskaya 2008]
- cilium; Paramecium tetraurelia [Schultz 1983]
- cis-Golgi network (AC9); Homo sapiens [Antoni 2006]
- cytoplasm; Macaca sp., Rattus norvegicus [Antoni 2006, Imber 2014]
- cytoplasm (AC-V isoform dispersed throughout the cytoplasm in granule like foci, similar cytoplasmic localization for both renin and AC-V); Mus musculus [Ortiz-Capisano 2007b]
- cytoplasm (apical domain of type A-intercalated cells); Rattus norvegicus [Paunescu 2008]
- cytoplasm (either/or both adenylyl cyclase types V and VI, colocalization of renin and adenylyl cyclase V/VI primarily on the granules); Mus musculus [Ortiz-Capisano 2007a]
- cytoskeleton (the soluble isozyme is attached to the cytoskeleton via protein-protein interactions); Rattus norvegicus [Lomovatskaya 2008]
- cytosol; Escherichia coli, Glutamicibacter nicotianae, Neurospora crassa, Rattus norvegicus, Mammalia, Spodoptera frugiperda, Homo sapiens, Mycobacterium tuberculosis, Mus musculus [Yang 1983, Reig 1982, Kornblihtt 1981, Janecek 1980, Dessauer 1996, Neer 1978, Braun 1991, Kawabe 1996, Bernatchez 2003, Buck 1999, Shenoy 2006, Marquez 2008]
- cytosol (AC8); Cavia porcellus [Mattick 2007]
- cytosol (cytosolic AC activity overwhelms the barrier-protective effects of transmembrane AC activity in the formation of endothelial cells gaps); synthetic construct [Sayner 2006]
- cytosol (displays a clear voltage-sensor pore loop in tandem with a cytosolic AC homology domain); Paramecium sp., Tetrahymena sp., Plasmodium sp. [Willoughby 2007]
- cytosol (soluble isozyme); Solanum tuberosum [Lomovatskaya 2008]
- cytosol (soluble isozymes); Rattus norvegicus [Farrell 2008b]
- endoplasmic reticulum (AC9); Mus musculus, Homo sapiens [Antoni 2006]
- extracellular; Bordetella pertussis [Ladant 1986, Kessin 1986, Shattuck 1985, Masure 1987, Masure 1988, Wolff 1980]
- extracellular (CyaA is secreted); Bordetella pertussis, Bordetella sp. [Paccani 2008, Kamanova 2008, Cheung 2009]
- extracellular (the toxin is secreted); Bordetella pertussis [Guo 2008]
- inner membrane; Pseudomonas aeruginosa [Topal 2012]
- membrane; Alternaria solani, Bos taurus, Paramecium tetraurelia, squirrel, Escherichia coli, Glutamicibacter nicotianae, Phycomyces blakesleeanus, Homo sapiens, Rattus norvegicus, Gallus gallus, Sus scrofa, Cavia porcellus, Saccharomyces cerevisiae, Canis lupus familiaris, Mus musculus, Trypanosoma brucei, Tetrahymena pyriformis, Plasmodium falciparum, Anabaena sp., Bordetella pertussis, Rhizobium etli, Arthrospira platensis, Trypanosoma cruzi, Mytilus galloprovincialis, Ruditapes philippinarum, Mycobacterium tuberculosis, Apis mellifera, Bryum argenteum, Cricetulus griseus, Periplaneta americana, Oryctolagus cuniculus, Calliphora vicina, Pocillopora damicornis, Acropora digitifera [Jayaswal 1985, Yeager 1985, Schultz 1983, De Vries 1982, Janecek 1980, Cohen 1980, Read 1991, Rodan 1980, Stengel 1979, Gidwitz 1980, Neer 1978, Asbury 1978, Reddy 1978, Forsyth 1978, Deschodt-Lanckman 1977, Varimo 1976, Herman 1976, Neer 1974, Moos Jr. 1996, Colvin 1991, Pozo 1996, Nair 1991, Khan 1990, Wadman 1991, Wang 1991]
- membrane; further papers [Bieger 2000, Defer 2000, Hanoune 2001, Weber 2003, Kanacher 2002, Gallay 2004, Tellez-Sosa 2002, McVey 1999, Kasahara 2001, D'Angelo 2002, Litvin 2003, Muhia 2003, Tada 2001, Hatley 2001, Rhee 2000, Bernatchez 2003, Asboth 2001, Fabbri 2006, Jaleel 2004, Valbonesi 2004, Wang 2007, Beazely 2006, Shenoy 2006, Wachten 2006, Lastro 2006]
- membrane; further papers [Slotkin 2008, Wann 2009, Sakihama 2008, Donati 2008, Lomovatskaya 2008, Piggott 2008, Ryzhov 2009, Bennun 2010, Oener 2010, Guo 2009, Goettle 2009, Rotte 2009, Erdorf 2011, Heindorff 2012, Barott 2013]
- membrane (6 transmembrane helices and a single cytosolic catalytic domain, which dimerizes to form a 12-transmembrane homodimeric enzyme); Mycobacterium tuberculosis [Shenoy 2003]
- membrane (Rv1625c is a six-transmembrane protein with a single class III cyclase domain); Mycobacterium tuberculosis [Shenoy 2006]
- membrane (a transmembrane protein); Apis mellifera [Balfanz 2012]
- membrane (apical membrane, AC1 and AC8); Homo sapiens [Nlend 2007]
- membrane (in Rv3645 a membrane anchor consisting of 6 putative transmembrane helices is linked to a class IIIb CHD via a HAMP domain, the membrane anchor of Rv3645 may serve as a sensor); Mycobacterium tuberculosis [Linder 2006]
- membrane (lipid rafts and cavaeolae, the localization mechanism involves the C-terminal C1 and C2 domains, which target the enzyme to the microdomains of the cells, localization of the structural features of C1 and C2 required for interaction with lipid rafts, overview); Homo sapiens [Thangavel 2009]
- membrane (membrane-associated); Bos taurus [Fernandez 2017]
- membrane (myocardial membrane); Oryctolagus cuniculus [Pfeuffer 1991]
- membrane (nine membrane-bound isozymes); Mus musculus [Mann 2008]
- membrane (nine transmembrane AC isozymes, of which four are sensitive to Ca2+); Mus musculus [Martin 2009]
- membrane (outer membrane of cell with catalytic domain accessible on the outer surface); Bordetella pertussis [Masure 1989]
- membrane (present in the head, acrosomal and mitochondrial area and in flagellar membranes of sperm); Strongylocentrotus purpuratus [Beltran 2007]
- membrane (six putative helical transmembrane domains); Mycobacterium tuberculosis [Reddy 2001]
- membrane (the N-terminal half of the class IIIb AC consists of a predicted membrane-associated sensor domain); Pseudomonas aeruginosa [Linder 2006]
- membrane (the N-terminus is positioned intracellularly); Catenaria anguillulae [Scheib 2018]
- membrane (transmembrane AC isozymes, some of which are sensitive to Ca2+); Rattus norvegicus [Martin 2009]
- membrane (transmembrane enzyme); Mammalia, Mus musculus [Sadana 2009]
- membrane (transmembrane enzyme form); Solanum tuberosum [Lomovatskaya 2008]
- membrane (transmembrane enzyme tmAC); Bryum argenteum [Lomovatskaya 2008]
- membrane (transmembrane isozyme tmAC); Rattus norvegicus [Lomovatskaya 2008]
- membrane (transmembrane isozymes); Rattus norvegicus, Homo sapiens [Schlicker 2008]
- membrane (transmembrane protein); Rhinella arenarum [O'Brien 2011]
- microvillus (apical domain of type A-intercalated cells); Rattus norvegicus [Paunescu 2008]
- mitochondrion (soluble isozyme); Solanum tuberosum [Lomovatskaya 2008]
- nucleus; Homo sapiens [Wedner 1977]
- nucleus (soluble isozyme); Solanum tuberosum [Lomovatskaya 2008]
- nucleus (soluble isozyme, only in its shortened, active form); Rattus norvegicus [Lomovatskaya 2008]
- outer membrane; Bordetella pertussis [Perez Vidakovics 2006]
- plasma membrane; Saccharomyces cerevisiae, synthetic construct, Homo sapiens, Rattus norvegicus [Dumortier 2000, Sayner 2006, Antoni 2006, Cooper 2006, Brown 2009, Dwivedi 2008]
- plasma membrane (AC1); Cavia porcellus [Mattick 2007]
- plasma membrane (AC8 is confined to lipid raft microdomains of the plasma membrane. AC8, Orai1 and STIM1 are co-localized in lipid raft domains of the plasma membrane); Mus musculus, Rattus norvegicus [Martin 2009]
- plasma membrane (inner and outer side); Bryum argenteum [Lomovatskaya 2008]
- plasma membrane (integral membrane enzyme); Mus musculus [Baragli 2008]
- plasma membrane (isolated from glutamate/malate or lactic acid grown cells); Euglena gracilis [Jasso-Chavez 2002]
- plasma membrane (membrane lipid microdomains of cardiac sinoatrial nodal pacemaker cells, the AC isozyme activity likely varies locally among membrane microdomains in correlation with their regulation mechanism, overview); Oryctolagus cuniculus [Younes 2008]
- plasma membrane (sAC and the vacuolar proton pumping ATPase colocalize on or close to the apical plasma membrane in B1 vacuolar proton pumping ATPase deficient mice, colocalization does not require the B1 isoform); Mus musculus [Paunescu 2008]
- presynaptic active zone (isozyme AC8 is preferentially localized in the presynaptic active zone and copurifies with Rab3A); Mus musculus [Zhang 2008]
- sarcolemma; Rattus norvegicus, Canis lupus familiaris [Sethi 1993, Colvin 1991]
- soluble; Mus musculus, Rattus norvegicus, Medicago sativa, Homo sapiens, Pocillopora damicornis, Acropora digitifera, Turneriella parva [Jaiswal 2001, Buck 1999, Tesmer 1999, Hallows 2009, Ramos 2008, Lomovatskaya 2008, Imber 2014, Kleinboelting 2014, Barott 2013, Kleinboelting 2016, Penzkofer 2015]
- soluble (soluble adenylate cyclase isozyme AC10); Homo sapiens [Ichikawa 2009]
- soluble (soluble isozyme); Rattus norvegicus, Homo sapiens [Schlicker 2008]
- soluble (soluble isozyme sAC); Rattus norvegicus [Lomovatskaya 2008]

References:
[Masure 1989] Masure, H.R.; Storm, D.R. Characterization of the bacterial cell associated calmodulin-sensitive adenylate cyclase from Bordetella pertussis (1989), Biochemistry, 28, 438-442.
[Ladant 1986] Ladant, D.; Brezin, C.; Alonso, J.M.; Crenon, I.; Guiso, N. Bordetella pertussis adenylate cyclase. Purification, characterization, and radioimmunoassay (1986), J. Biol. Chem., 261, 16264-16269.
[Kessin 1986] Kessin, R.H.; Franke, J. Secreted adenylate cyclase of Bordetella pertussis: calmodulin requirements and partial purification of two forms (1986), J. Bacteriol., 166, 290-296.
[Shattuck 1985] Shattuck, R.L.; Oldenburg, D.J.; Storm, D.R. Purification and characterization of a calmodulin-sensitive adenylate cyclase from Bordetella pertussis (1985), Biochemistry, 24, 6356-6362.
[Jayaswal 1985] Jayaswal, R.K.; Bressan, R.A.; Handa, A.K. Adenylate cyclase form the phytopathogenic fungus Alternaria solani (1985), FEMS Microbiol. Lett., 27, 313-318.
[Yeager 1985] Yeager, R.E.; Heideman, W.; Rosenberg, G.B.; Storm, D.R. Purification of the calmodulin-sensitive adenylate cyclase from bovine cerebral cortex (1985), Biochemistry, 24, 3776-3783.
[Schultz 1983] Schultz, J.E.; Klumpp, S. Adenylate cyclase in cilia from Paramecium (1983), FEBS Lett., 154, 347-350.
[Yang 1983] Yang, J.K.; Epstein, W. Purification and characterization of adenylate cyclase from Escherichia coli K12 (1983), J. Biol. Chem., 258, 3750-3758.
[Reig 1982] Reig, J.A.; Kornbliht, A.R.; Flawia, M.M.; Torres, H.N. Soluble adenylate cyclase activity in Neurospora crassa (1982), Biochem. J., 207, 43-49.
[Cantore 1982] Cantore, M.L.; Passeron, S. Kinetic properties, solubilization, and molecular characterization of Mucor rouxii adenylate cyclase (1982), Arch. Biochem. Biophys., 219, 1-11.
[De Vries 1982] De Vries, G.W.; Ferrendelli, J.A. Characterization and localization of adenylate and guanylate cyclases (1982), Methods Enzymol., 81, 517-522.
[Kornblihtt 1981] Kornblihtt, A.R.; Flawia, M.M.; Torres, H.N. Manganese ion dependent adenylate cyclase activity in rat testes: purification and properties (1981), Biochemistry, 20, 1262-1267.
[Janecek 1980] Janecek, J.; Naprstek, J.; Dobrova, Z.; Jiresova, M.; Spizek, J. Characterization of adenylate cyclase from Escherichia coli (1980), Folia Microbiol. (Praha), 25, 361-368.
[Cohen 1980] Cohen, R.J.; Ness, J.L.; Whiddon, S.M. Adenylate cyclase from Phycomyces sporangiophore (1980), Phytochemistry, 19, 1913-1918.
[Dessauer 1996] Dessauer, C.W.; Gilman, A.G. Purification and characterization of a soluble form of mammalian adenylyl cyclase (1996), J. Biol. Chem., 271, 16967-16974.
[Read 1991] Read, L.K.; Mikkelsen, R.B. Plasmodium falciparum-infected erythrocytes contain an adenylate cyclase with properties which differ from those of the host enzyme (1991), Mol. Biochem. Parasitol., 45, 109-120.
[Rodan 1980] Rodan, S.B.; Egan, J.J.; Golub, E.E.; Rodan, G.A. Comparison of bone and osteosarcoma adenylate cyclase. Partial purification of membranes and kinetic properties of enzyme (1980), Biochem. J., 185, 617-627.
[Stengel 1979] Stengel, D.; Hanoune, J. Solubilization and physical characterization of the adenylate cyclase from rat-liver plasma membranes (1979), Eur. J. Biochem., 102, 21-34.
[Gidwitz 1980] Gidwitz, S.; Toscano, W.A.; Toscano, D.G.; Weber, M.J.; Storm, D.R. A comparison between adenylate cyclase solubilized from normal and Rous sarcoma virus-transformed chicken embryo fibroblasts (1980), Biochim. Biophys. Acta, 627, 1-16.
[Neer 1978] Neer, E.J. Physical and functional properties of adenylate cyclase from mature rat testis (1978), J. Biol. Chem., 253, 5808-5812.
[Asbury 1978] Asbury, R.F.; Cook, G.H.; Wolff, J. Soluble adenylate cyclase from thyroid membranes (1978), J. Biol. Chem., 253, 5286-5292.
[Reddy 1978] Reddy, N.B.; Oliver, K.L.; Festoff, B.W.; Engel, W.K. Adenylate cyclase system of human skeletal muscle subcellular distribution and general problems (1978), Biochim. Biophys. Acta, 540, 371-388.
[Forsyth 1978] Forsyth, G.W.; Hamilton, D.L.; Goertz, K.E.; Oliphant, L.W. Some comparative properties and localization of porcine jejunal adenylate cyclase (1978), Can. J. Biochem., 56, 280-286.
[Deschodt-Lanckman 1977] Deschodt-Lanckman, M.; Robberecht, P.; Christophe, J. Characterization of VIP-sensitive adenylate cyclase in guinea pig brain (1977), FEBS Lett., 83, 76-80.
[Wedner 1977] Wedner, H.J.; Parker, C.W. Adenylate cyclase activity in lymphocyte subcellular fractions. Characterization of a nuclear adenylate cyclase (1977), Biochem. J., 162, 483-491.
[Braun 1991] Braun, T. Purification of soluble form of adenylyl cyclase from testes (1991), Methods Enzymol., 195, 130-136.
[Varimo 1976] Varimo, K.; Londesborough, J. Solubilization and other studies on adenylate cyclase of baker s yeast (1976), Biochem. J., 159, 363-370.
[Herman 1976] Herman, C.A.; Zahler, W.L.; Doak, G.A.; Campbell, B.J. Bull sperm adenylate cyclase: localization and partial characterization (1976), Arch. Biochem. Biophys., 177, 622-629.
[Pfeuffer 1991] Pfeuffer, E.; Mollner, S.; Pfeuffer, T. Purification of adenylyl cyclase from heart and brain (1991), Methods Enzymol., 195, 83-91.
[Neer 1974] Neer, E.J. The size of adenylate cyclase (1974), J. Biol. Chem., 249, 6527-6531.
[Kawabe 1996] Kawabe, J.I.; Toya, Y.; Schencke, C.; Oka, N.; Ebina, T.; Ishikawa, Y. Soluble adenylyl cyclase from Spodoptera frugiperda (Sf9) cells. Purification and biochemical characterization (1996), J. Biol. Chem., 271, 20132-20137.
[Sethi 1993] Sethi, R.; Dhalla, K.S.; Shah, K.R.; Dhalla, N.S. Characterization of adenylyl cyclase in heart sarcolemma in the absence or presence of alamethicin (1993), Mol. Cell. Biol., 119, 185-193.
[Masure 1987] Masure, H.R.; Shattuck, R.L.; Storm, D.R. Mechanisms of bacterial pathogenicity that involve production of calmodulin-sensitive adenylate cyclases (1987), Microbiol. Rev., 51, 60-65.
[Masure 1988] Masure, H.R.; Oldenburg, D.J.; Donovan, M.G.; Shattuck, R.L.; Storm, D.R. The interaction of Ca2+ with the calmodulin-sensitive adenylate cyclase from Bordetella pertussis (1988), J. Biol. Chem., 263, 6933-6940.
[Wolff 1980] Wolff, J.; Cook, G.H.; Goldhammer, A.R.; Berkkowitz, S.A. Calmodulin activates prokaryotic adenylate cyclase (1980), Proc. Natl. Acad. Sci. USA, 77, 3841-3844.
[Moos Jr. 1996] Moos Jr., M.; Morris, D.I.; Robbins, J.; Appel, L.; Seamon, K.B. Purification of bovine brain adenylyl cyclase with a novel derivative of forskolin: evidence for a high specific activity form of the enzyme (1996), Prep. Biochem. Biotechnol., 26, 155-167.
[Colvin 1991] Colvin, R.A.; Oibo, J.A.; Allen, R.A. Calcium inhibition of cardiac adenylyl cyclase. Evidence for two distinct sites of inhibition (1991), Cell Calcium, 12, 19-27.
[Pozo 1996] Pozo, D.; Segura, J.J.; Carrero, I.; Guijarro, L.G.; Prieto, J.C.; Calvo, J.R. Characterization of adenylyl cyclase stimulated by VIP in rat and mouse peritoneal macrophage membranes (1996), Biochim. Biophys. Acta, 1312, 249-254.
[Nair 1991] Nair, B.G.; Patel, T.B. Inhibition of hepatic adenylate cyclase by NADH (1991), Life Sci., 49, 915-923.
[Khan 1990] Khan, N.A.; Quemener, V.; Moulinoux, J.P. Inhibition of adenylate cyclase activity by polyamines in human erythrocyte plasma membranes (1990), Life Sci., 46, 43-47.
[Wadman 1991] Wadman, I.A.; Farndale, R.W.; Martin, B.R. Evidence for regulation of human platelet adenylate cyclase by phosphorylation. Inhibition by ATP and guanosine 5 -[beta-thio]diphosphate occur by distinct mechanisms (1991), Biochem. J., 276, 621-630.
[Wang 1991] Wang, P.; Storm, D.R. Purification and characterization of calmodulin-sensitive adenylyl cyclase from bovine brain (1991), Methods Enzymol., 195, 65-82.
[Bieger 2000] Bieger, B.; Essen, L.O. Crystallization and preliminary X-ray analysis of the catalytic domain of the adenylate cyclase GRESAG4.1 from Trypanosoma brucei (2000), Acta Crystallogr. Sect. D, 56, 359-362.
[Defer 2000] Defer, N.; Best-Belpomme, M.; Hanoune, J. Tissue specificity and physiological relevance of various isoforms of adenylyl cyclase (2000), Am. J. Physiol., 279, F400-F416.
[Hanoune 2001] Hanoune, J.; Defer, N. Regulation and role of adenylyl cyclase isoforms (2001), Annu. Rev. Pharmacol. Toxicol., 41, 145-174.
[Jasso-Chavez 2002] Jasso-Chavez, R.; Vega-Segura, A.; El-Hafidi, M.; Moreno-Sanchez, R.; Torres-Marquez, M.E. Kinetic and thermodynamic characterization of adenylyl cyclase from Euglena gracilis (2002), Arch. Biochem. Biophys., 404, 48-54.
[Weber 2003] Weber, J.H.; Vishnyakov, A.; Hambach, K.; Schultz, A.; Schultz, J.E.; Linder, J.U. Adenylyl cyclases from Plasmodium, Paramecium and Tetrahymena are novel ion channel/enzyme fusion proteins (2003), Cell. Signal., 16, 115-125.
[Kanacher 2002] Kanacher, T.; Schultz, A.; Linder, J.U.; Schultz, J.E. A GAF-domain-regulated adenylyl cyclase from Anabaena is a self-activating cAMP switch (2002), EMBO J., 21, 3672-3680.
[Gallay 2004] Gallay, J.; Vincent, M.; Li de la Sierra, I.M.; Munier-Lehmann, H.; Renouard, M.; Sakamoto, H.; Barzu, O.; Gilles, A.M. Insight into the activation mechanism of Bordetella pertussis adenylate cyclase by calmodulin using fluorescence spectroscopy (2004), Eur. J. Biochem., 271, 821-833.
[Shenoy 2003] Shenoy, A.R.; Srinivasan, N.; Subramaniam, M.; Visweswariah, S.S. Mutational analysis of the Mycobacterium tuberculosis Rv1625c adenylyl cyclase: residues that confer nucleotide specificity contribute to dimerization (2003), FEBS Lett., 545, 253-259.
[Dumortier 2000] Dumortier, F.; Vanhalewyn, M.; Debast, G.; Colombo, S.; Ma, P.; Winderickx, J.; Van Dijck, P.; Thevelein, J.M. A specific mutation in Saccharomyces cerevisiae adenylate cyclase, Cyr1K1876M, eliminates glucose- and acidification-induced cAMP signalling and delays glucose-induced loss of stress resistance (2000), Int. J. Food Microbiol., 55, 103-107.
[Tellez-Sosa 2002] Tellez-Sosa, J.; Soberon, N.; Vega-Segura, A.; Torres-Marquez, M.E.; Cevallos, M.A. The Rhizobium etli cyaC product: characterization of a novel adenylate cyclase class (2002), J. Bacteriol., 184, 3560-3568.
[McVey 1999] McVey, M.; Hill, J.; Howlett, A.; Klein, C. Adenylyl cyclase, a coincidence detector for nitric oxide (1999), J. Biol. Chem., 274, 18887-18892.
[Kasahara 2001] Kasahara, M.; Unno, T.; Yashiro, K.; Ohmori, M. CyaG, a novel cyanobacterial adenylyl cyclase and a possible ancestor of mammalian guanylyl cyclases (2001), J. Biol. Chem., 276, 10564-10569.
[Jaiswal 2001] Jaiswal, B.S.; Conti, M. Identification and functional analysis of splice variants of the germ cell soluble adenylyl cyclase (2001), J. Biol. Chem., 276, 31698-31708.
[Reddy 2001] Reddy, S.K.; Kamireddi, M.; Dhanireddy, K.; Young, L.; Davis, A.; Reddy, P.T. Eukaryotic-like adenylyl cyclases in Mycobacterium tuberculosis H37Rv: cloning and characterization (2001), J. Biol. Chem., 276, 35141-35149.
[D'Angelo 2002] D'Angelo, M.A.; Montagna, A.E.; Sanguineti, S.; Torres, H.N.; Flawia, M.M. A Novel Calcium-stimulated Adenylyl Cyclase from Trypanosoma cruzi, Which Interacts with the Structural Flagellar Protein Paraflagellar Rod (2002), J. Biol. Chem., 277, 35025-35034.
[Litvin 2003] Litvin, T.N.; Kamenetsky, M.; Zarifyan, A.; Buck, J.; Levin, L.R. Kinetic Properties of "Soluble" Adenylyl Cyclase. Synergism between calcium and bicarbonate (2003), J. Biol. Chem., 278, 15922-15926.
[Muhia 2003] Muhia, D.K.; Swales, C.A.; Eckstein-Ludwig, U.; Saran, S.; Polley, S.D.; Kelly, J.M.; Schaap, P.; Krishna, S.; Baker, D.A. Multiple splice variants encode a novel adenylyl cyclase of possible plastid origin expressed in the sexual stage of the malaria parasite Plasmodium falciparum (2003), J. Biol. Chem., 278, 22014-22022.
[Tada 2001] Tada, T.; Sekimoto, H.; Ohmori, M. Biochemical characterization of an adenylate cyclase, CyaB1, in the cyanobacterium Anabaena sp. strain PCC 7120 (2001), J. Plant Res., 114, 387-394.
[Hatley 2001] Hatley, M.E.; Gilman, A.G.; Sunahara, R.K. Expression, purification, and assay of cytosolic (catalytic) domains of membrane-bound mammalian adenylyl cyclases (2001), Methods Enzymol., 345, 127-140.
[Rhee 2000] Rhee, M.H.; Nevo, I.; Avidor-Reiss, T.; Levy, R.; Vogel, Z. Differential superactivation of adenylyl cyclase isozymes after chronic activation of the CB1 cannabinoid receptor (2000), Mol. Pharmacol., 57, 746-752.
[Bernatchez 2003] Bernatchez, R.; Belkacemi, L.; Rassart, E.; Daoud, G.; Simoneau, L.; Lafond, J. Differential expression of membrane and soluble adenylyl cyclase isoforms in cytotrophoblast cells and syncytiotrophoblasts of human placenta (2003), Placenta, 24, 648-657.
[Buck 1999] Buck, J.; Sinclair, M.L.; Schapal, L.; Cann, M.J.; Levin, L.R. Cytosolic adenylyl cyclase defines a unique signaling molecule in mammals (1999), Proc. Natl. Acad. Sci. USA, 96, 79-84.
[Asboth 2001] Asboth, G.; Price, S.A.; Bellinger, J.; Ledger, W.; Barlow, D.H.; Bernal, A.L. Characterization of adenylyl cyclases in cultured human granulosa cells (2001), Reproduction, 121, 217-228.
[Tesmer 1999] Tesmer, J.J.G.; Sunahara, R.K.; Johnson, R.A.; Gosselin, G.; Gilman, A.G.; Sprang, S.R. Two-metal-ion catalysis in adenylyl cyclase (1999), Science, 285, 756-760.
[Fabbri 2006] Fabbri, E.; Capuzzo, A. Adenylyl cyclase activity and its modulation in the gills of Mytilus galloprovincialis exposed to Cr6+ and Cu2+ (2006), Aquat. Toxicol., 76, 59-68.
[Jaleel 2004] Jaleel, M.; Shenoy, A.R.; Visweswariah, S.S. Tyrphostins Are Inhibitors of Guanylyl and Adenylyl Cyclases (2004), Biochemistry, 43, 8247-8255.
[Valbonesi 2004] Valbonesi, P.; Caselli, F.; Capuzzo, A.; Fabbri, E. Modulation of adenyl cyclase activity in the gills of Tapes philippinarum (2004), J. Exp. Zool. A, 301, 952-960.
[Paunescu 2008] Paunescu, T.G.; Da Silva, N.; Russo, L.M.; McKee, M.; Lu, H.A.; Breton, S.; Brown, D. Association of soluble adenylyl cyclase with the V-ATPase in renal epithelial cells (2008), Am. J. Physiol. Renal Physiol., 294, F130-F138.
[Beltran 2007] Beltran, C.; Vacquier, V.D.; Moy, G.; Chen, Y.; Buck, J.; Levin, L.R.; Darszon, A. Particulate and soluble adenylyl cyclases participate in the sperm acrosome reaction (2007), Biochem. Biophys. Res. Commun., 358, 1128-1135.
[Wang 2007] Wang, S.C.; Lai, H.L.; Chiu, Y.T.; Ou, R.; Huang, C.L.; Chern, Y. Regulation of type V adenylate cyclase by Ric8a, a guanine nucleotide exchange factor (2007), Biochem. J., 406, 383-388.
[Sayner 2006] Sayner, S.; Stevens, T. Soluble adenylate cyclase reveals the significance of compartmentalized cAMP on endothelial cell barrier function (2006), Biochem. Soc. Trans., 34, 492-494.
[Linder 2006] Linder, J.U. Class III adenylyl cyclases: molecular mechanisms of catalysis and regulation (2006), Cell. Mol. Life Sci., 63, 1736-1751.
[Beazely 2006] Beazely, M.A.; Watts, V.J. Regulatory properties of adenylate cyclases type 5 and 6: A progress report (2006), Eur. J. Pharmacol., 535, 1-12.
[Shenoy 2006] Shenoy, A.R.; Visweswariah, S.S. Mycobacterial adenylyl cyclases: biochemical diversity and structural plasticity (2006), FEBS Lett., 580, 3344-3352.
[Nlend 2007] Nlend, M.C.; Schmid, A.; Sutto, Z.; Ransford, G.A.; Conner, G.E.; Fregien, N.; Salathe, M. Calcium-mediated, purinergic stimulation and polarized localization of calcium-sensitive adenylyl cyclase isoforms in human airway epithelia (2007), FEBS Lett., 581, 3241-3246.
[Perez Vidakovics 2006] Perez Vidakovics, M.L.; Lamberti, Y.; van der Pol, W.L.; Yantorno, O.; Rodriguez, M.E. Adenylate cyclase influences filamentous haemagglutinin-mediated attachment of Bordetella pertussis to epithelial alveolar cells (2006), FEMS Immunol. Med. Microbiol., 48, 140-147.
[Ortiz-Capisano 2007a] Ortiz-Capisano, M.C.; Ortiz, P.A.; Harding, P.; Garvin, J.L.; Beierwaltes, W.H. Decreased intracellular calcium stimulates renin release via calcium-inhibitable adenylyl cyclase (2007), Hypertension, 49, 162-169.
[Ortiz-Capisano 2007b] Ortiz-Capisano, M.C.; Ortiz, P.A.; Harding, P.; Garvin, J.L.; Beierwaltes, W.H. Adenylyl cyclase isoform v mediates renin release from juxtaglomerular cells (2007), Hypertension, 49, 618-624.
[Wachten 2006] Wachten, S.; Schlenstedt, J.; Gauss, R.; Baumann, A. Molecular identification and functional characterization of an adenylyl cyclase from the honeybee (2006), J. Neurochem., 96, 1580-1590.
[Mattick 2007] Mattick, P.; Parrington, J.; Odia, E.; Simpson, A.; Collins, T.; Terrar, D. Ca2+-stimulated adenylyl cyclase isoform AC1 is preferentially expressed in guinea-pig sino-atrial node cells and modulates the I(f) pacemaker current (2007), J. Physiol., 582, 1195-1203.
[Lastro 2006] Lastro, M.; Collins, S.; Currie, W.B. Adenylyl cyclases in oocyte maturation: a characterization of AC isoforms in bovine cumulus cells (2006), Mol. Reprod. Dev., 73, 1202-1210.
[Antoni 2006] Antoni, F.A.; Wiegand, U.K.; Black, J.; Simpson, J. Cellular localisation of adenylyl cyclase: a post-genome perspective (2006), Neurochem. Res., 31, 287-295.
[Willoughby 2007] Willoughby, D.; Cooper, D.M. Organization and Ca2+ regulation of adenylyl cyclases in cAMP microdomains (2007), Physiol. Rev., 87, 965-1010.
[Cooper 2006] Cooper, D.M.; Crossthwaite, A.J. Higher-order organization and regulation of adenylyl cyclases (2006), Trends Pharmacol. Sci., 27, 426-431.
[Slotkin 2008] Slotkin, T.A.; Ryde, I.T.; Mackillop, E.A.; Bodwell, B.E.; Seidler, F.J. Adolescent nicotine administration changes the responses to nicotine given subsequently in adulthood: adenylyl cyclase cell signaling in brain regions during nicotine administration and withdrawal, and lasting effects (2008), Brain Res. Bull., 76, 522-530.
[Wann 2009] Wann, B.P.; DAnjou, B.; Bah, T.M.; Webster, H.H.; Godbout, R.; Rousseau, G. Effect of olfactory bulbectomy on adenylyl cyclase activity in the limbic system (2009), Brain Res. Bull., 79, 32-36.
[Ichikawa 2009] Ichikawa, S.; Koller, D.L.; Curry, L.R.; Lai, D.; Xuei, X.; Edenberg, H.J.; Hui, S.L.; Peacock, M.; Foroud, T.; Econs, M.J. Association of adenylate cyclase 10 (ADCY10) polymorphisms and bone mineral density in healthy adults (2009), Calcif. Tissue Int., 84, 97-102.
[Baragli 2008] Baragli, A.; Grieco, M.L.; Trieu, P.; Villeneuve, L.R.; Hebert, T.E. Heterodimers of adenylyl cyclases 2 and 5 show enhanced functional responses in the presence of Galpha s (2008), Cell. Signal., 20, 480-492.
[Thangavel 2009] Thangavel, M.; Liu, X.; Sun, S.Q.; Kaminsky, J.; Ostrom, R.S. The C1 and C2 domains target human type 6 adenylyl cyclase to lipid rafts and caveolae (2009), Cell. Signal., 21, 301-308.
[Paccani 2008] Paccani, S.R.; Dal Molin, F.; Benagiano, M.; Ladant, D.; DElios, M.M.; Montecucco, C.; Baldari, C.T. Suppression of T-lymphocyte activation and chemotaxis by the adenylate cyclase toxin of Bordetella pertussis (2008), Infect. Immun., 76, 2822-2832.
[Mann 2008] Mann, L.; Heldman, E.; Shaltiel, G.; Belmaker, R.H.; Agam, G. Lithium preferentially inhibits adenylyl cyclase V and VII isoforms (2008), Int. J. Neuropsychopharmacol., 11, 533-539.
[Younes 2008] Younes, A.; Lyashkov, A.E.; Graham, D.; Sheydina, A.; Volkova, M.V.; Mitsak, M.; Vinogradova, T.M.; Lukyanenko, Y.O.; Li, Y.; Ruknudin, A.M.; Boheler, K.R.; van Eyk, J.; Lakatta, E.G. Ca2+-stimulated basal adenylyl cyclase activity localization in membrane lipid microdomains of cardiac sinoatrial nodal pacemaker cells (2008), J. Biol. Chem., 283, 14461-14468.
[Guo 2008] Guo, Q.; Jureller, J.E.; Warren, J.T.; Solomaha, E.; Florian, J.; Tang, W.J. Protein-protein docking and analysis reveal that two homologous bacterial adenylyl cyclase toxins interact with calmodulin differently (2008), J. Biol. Chem., 283, 23836-23845.
[Hallows 2009] Hallows, K.R.; Wang, H.; Edinger, R.S.; Butterworth, M.B.; Oyster, N.M.; Li, H.; Buck, J.; Levin, L.R.; Johnson, J.P.; Pastor-Soler, N.M. Regulation of epithelial Na+ transport by soluble adenylyl cyclase in kidney collecting duct cells (2009), J. Biol. Chem., 284, 5774-5783.
[Sakihama 2008] Sakihama, T.; Masuda, K.; Sato, T.; Doi, T.; Kodama, T.; Hamakubo, T. Functional reconstitution of G-protein-coupled receptor-mediated adenylyl cyclase activation by a baculoviral co-display system (2008), J. Biotechnol., 135, 28-33.
[Ramos 2008] Ramos, L.S.; Zippin, J.H.; Kamenetsky, M.; Buck, J.; Levin, L.R. Glucose and GLP-1 stimulate cAMP production via distinct adenylyl cyclases in INS-1E insulinoma cells (2008), J. Gen. Physiol., 132, 329-338.
[Kamanova 2008] Kamanova, J.; Kofronova, O.; Masin, J.; Genth, H.; Vojtova, J.; Linhartova, I.; Benada, O.; Just, I.; Sebo, P. Adenylate cyclase toxin subverts phagocyte function by RhoA inhibition and unproductive ruffling (2008), J. Immunol., 181, 5587-5597.
[Schlicker 2008] Schlicker, C.; Rauch, A.; Hess, K.C.; Kachholz, B.; Levin, L.R.; Buck, J.; Steegborn, C. Structure-based development of novel adenylyl cyclase inhibitors (2008), J. Med. Chem., 51, 4456-4464.
[Donati 2008] Donati, R.J.; Dwivedi, Y.; Roberts, R.C.; Conley, R.R.; Pandey, G.N.; Rasenick, M.M. Postmortem brain tissue of depressed suicides reveals increased Gs alpha localization in lipid raft domains where it is less likely to activate adenylyl cyclase (2008), J. Neurosci., 28, 3042-3050.
[Zhang 2008] Zhang, M.; Moon, C.; Chan, G.C.; Yang, L.; Zheng, F.; Conti, A.C.; Muglia, L.; Muglia, L.J.; Storm, D.R.; Wang, H. Ca-stimulated type 8 adenylyl cyclase is required for rapid acquisition of novel spatial information and for working/episodic-like memory (2008), J. Neurosci., 28, 4736-4744.
[Brown 2009] Brown, J.T.; Kant, A.; Mailman, R.B. Rapid, semi-automated, and inexpensive radioimmunoassay of cAMP: Application in GPCR-mediated adenylate cyclase assays (2009), J. Neurosci. Methods, 177, 261-266.
[Lomovatskaya 2008] Lomovatskaya, L.A.; Romanenko, A.S.; Filinova, N.V. Plant adenylate cyclases (2008), J. Recept. Signal Transduct. Res., 28, 531-542.
[Cheung 2009] Cheung, G.Y.; Kelly, S.M.; Jess, T.J.; Prior, S.; Price, N.C.; Parton, R.; Coote, J.G. Functional and structural studies on different forms of the adenylate cyclase toxin of Bordetella pertussis (2009), Microb. Pathog., 46, 36-42.
[Martin 2009] Martin, A.C.; Willoughby, D.; Ciruela, A.; Ayling, L.J.; Pagano, M.; Wachten, S.; Tengholm, A.; Cooper, D.M. Capacitative Ca2+ entry via Orai1 and STIM1 regulates adenylyl cyclase type 8 (2009), Mol. Pharmacol., 75, 830-842.
[Dwivedi 2008] Dwivedi, Y.; Pandey, G.N. Adenylyl cyclase-cyclicAMP signaling in mood disorders: Role of the crucial phosphorylating enzyme protein kinase A (2008), Neuropsychiatr. Disease Treat., 4, 161-176.
[Sadana 2009] Sadana, R.; Dessauer, C.W. Physiological roles for G protein-regulated adenylyl cyclase isoforms: insights from knockout and overexpression studies (2009), Neurosignals, 17, 5-22.
[Farrell 2008b] Farrell, J.; Ramos, L.; Tresguerres, M.; Kamenetsky, M.; Levin, L.R.; Buck, J. Somatic soluble adenylyl cyclase isoforms are unaffected in Sacy tm1Lex/Sacy tm1Lex knockout mice (2008), PLoS ONE, 3, e3251.
[Piggott 2008] Piggott, L.A.; Bauman, A.L.; Scott, J.D.; Dessauer, C.W. The A-kinase anchoring protein Yotiao binds and regulates adenylyl cyclase in brain (2008), Proc. Natl. Acad. Sci. USA, 105, 13835-13840.
[Ryzhov 2009] Ryzhov, S.; Zaynagetdinov, R.; Goldstein, A.E.; Matafonov, A.; Biaggioni, I.; Feoktistov, I. Differential role of the carboxy-terminus of the A(2B) adenosine receptor in stimulation of adenylate cyclase, phospholipase Cbeta, and interleukin-8 (2009), Purinergic Signal., 5, 289-298.
[Marquez 2008] Marquez, B.; Suarez, S.S. Soluble adenylyl cyclase is required for activation of sperm but does not have a direct effect on hyperactivation (2008), Reprod. Fertil. Dev., 20, 247-252.
[Bennun 2010] Bennun, A. Characterization of the norepinephrine-activation of adenylate cyclase suggests a role in memory affirmation pathways Overexposure to epinephrine inactivates adenylate cyclase, a causal pathway for stress-pathologies (2010), BioSystems, 100, 87-93.
[Oener 2010] Oener, S.S.; Kaya, A.I.; Onaran, H.O.; Oezcan, G.; Ugur, O. beta2-Adrenoceptor, Gs and adenylate cyclase coupling in purified detergent-resistant, low density membrane fractions (2010), Eur. J. Pharmacol., 630, 42-52.
[Guo 2009] Guo, Y.L.; Mayer, H.; Vollmer, W.; Dittrich, D.; Sander, P.; Schultz, A.; Schultz, J.E. Polyphosphates from Mycobacterium bovis--potent inhibitors of class III adenylate cyclases (2009), FEBS J., 276, 1094-1103.
[Goettle 2009] Goettle, M.; Geduhn, J.; Koenig, B.; Gille, A.; Hoecherl, K.; Seifert, R. Characterization of mouse heart adenylyl cyclase (2009), J. Pharmacol. Exp. Ther., 329, 1156-1165.
[Rotte 2009] Rotte, C.; Krach, C.; Balfanz, S.; Baumann, A.; Walz, B.; Blenau, W. Molecular characterization and localization of the first tyramine receptor of the American cockroach (Periplaneta americana) (2009), Neuroscience, 162, 1120-1133.
[O'Brien 2011] O'Brien, E.D.; Krapf, D.; Cabada, M.O.; Visconti, P.E.; Arranz, S.E. Transmembrane adenylyl cyclase regulates amphibian sperm motility through protein kinase A activation (2011), Dev. Biol., 350, 80-88.
[Erdorf 2011] Erdorf, M.; Seifert, R. Pharmacological characterization of adenylyl cyclase isoforms in rabbit kidney membranes (2011), Naunyn Schmiedebergs Arch. Pharmacol., 383, 357-372.
[Imber 2014] Imber, A.N.; Santin, J.M.; Graham, C.D.; Putnam, R.W. A HCO3--dependent mechanism involving soluble adenylyl cyclase for the activation of Ca2+ currents in locus coeruleus neurons (2014), Biochim. Biophys. Acta, 1842, 2569-2578.
[Heindorff 2012] Heindorff, K.; Blenau, W.; Walz, B.; Baumann, O. Characterization of a Ca2+/calmodulin-dependent AC1 adenylyl cyclase in a non-neuronal tissue, the blowfly salivary gland (2012), Cell Calcium, 52, 103-112.
[Balfanz 2012] Balfanz, S.; Ehling, P.; Wachten, S.; Jordan, N.; Erber, J.; Mujagic, S.; Baumann, A. Functional characterization of transmembrane adenylyl cyclases from the honeybee brain (2012), Insect Biochem. Mol. Biol., 42, 435-445.
[Topal 2012] Topal, H.; Fulcher, N.B.; Bitterman, J.; Salazar, E.; Buck, J.; Levin, L.R.; Cann, M.J.; Wolfgang, M.C.; Steegborn, C. Crystal structure and regulation mechanisms of the CyaB adenylyl cyclase from the human pathogen Pseudomonas aeruginosa (2012), J. Mol. Biol., 416, 271-286.
[Kleinboelting 2014] Kleinboelting, S.; Diaz, A.; Moniot, S.; van den Heuvel, J.; Weyand, M.; Levin, L.R.; Buck, J.; Steegborn, C. Crystal structures of human soluble adenylyl cyclase reveal mechanisms of catalysis and of its activation through bicarbonate (2014), Proc. Natl. Acad. Sci. USA, 111, 3727-3732.
[Barott 2013] Barott, K.L.; Helman, Y.; Haramaty, L.; Barron, M.E.; Hess, K.C.; Buck, J.; Levin, L.R.; Tresguerres, M. High adenylyl cyclase activity and in vivo cAMP fluctuations in corals suggest central physiological role (2013), Sci. Rep., 3, 1379.
[Fernandez 2017] Fernandez, S.; Cordoba, M. A membrane-associated adenylate cyclase modulates lactate dehydrogenase and creatine kinase activities required for bull sperm capacitation induced by hyaluronic acid (2017), Anim. Reprod. Sci., 179, 80-87 .
[Kleinboelting 2016] Kleinboelting, S.; Ramos-Espiritu, L.; Buck, H.; Colis, L.; van den Heuvel, J.; Glickman, J.F.; Levin, L.R.; Buck, J.; Steegborn, C. Bithionol potently inhibits human soluble adenylyl cyclase through binding to the allosteric activator site (2016), J. Biol. Chem., 291, 9776-9784 .
[Penzkofer 2015] Penzkofer, A.; Tanwar, M.; Veetil, S.; Kateriya, S. Photo-dynamics of photoactivated adenylyl cyclase TpPAC from the spirochete bacterium Turneriella parva strain HT (2015), J. Photochem. Photobiol. B, 153, 90-102 .
[Scheib 2018] Scheib, U.; Broser, M.; Constantin, O.M.; Yang, S.; Gao, S.; Mukherjee, S.; Stehfest, K.; Nagel, G.; Gee, C.E.; Hegemann, P5 Rhodopsin-cyclases for photocontrol of cGMP/cAMP and 2.3 A structure of the adenylyl cyclase domain (2018), Nat. Commun., 9, 2046 .